FRS3: innate immunity interactions
Curated in InnateDB. Organism: Homo sapiens.

AES interacts with FRS3 (physical association). two hybrid, PMID 25416956